MNXR180656: nucleobase transport, thioguanine (extracellular)

Reaction: 6-thioguanine (MNXM740929) [side 1] = 6-thioguanine (MNXM740929) [side 2]
Mass and charge balanced. Transport between compartments.
Compounds:
- 6-thioguanine (MNXM740929; chebi:9555), C5H5N5S, charge 0, SMILES NC1=NC2=C(N=CN2)C(=S)N1

The same reaction in each source database:
- ModelSEED rxn34449 (nucleobase transport, thioguanine (extracellular); R_TGUAt; nucleobase transport, thioguanine): Thioguanine [outside] = Thioguanine [inside]
